2,4-dibromo-6-(2,4-dibromo-6-hydroxyphenoxy)phenol (cpd34464) in ModelSEED biochemistry

formula C12H4Br4O3, charge -2, mass 517.794; SMILES [O-]c1cc(Br)cc(Br)c1Oc1cc(Br)cc(Br)c1[O-]; InChIKey FJIJWARHPUGHGQ-UHFFFAOYSA-L

Synonyms: 2,6'OH-BDE68

MetaCyc CPD-20563

Formed in:
- O2 + 2,4-Dibromophenol + 2 Reduced-ferredoxins + 3,5-dibromobenzene-1,2-diol <=> 2 H2O + 2 Oxidized-ferredoxins + 2,4-dibromo-6-(2,4-dibromo-6-hydroxyphenoxy)phenol (rxn47712)
Consumed in:
- H+ + 2,4-dibromo-6-(2,4-dibromo-6-hydroxyphenoxy)phenol <=> HBr + 3,6,8-tribromooxanthren-1-ol (rxn42387)
- S-Adenosyl-L-methionine + H+ + 2,4-dibromo-6-(2,4-dibromo-6-hydroxyphenoxy)phenol <=> S-Adenosyl-homocysteine + 2MeO,6'OH-BDE68 (rxn42476)